Pathway: AMP biosynthesis via de novo pathway
Organism: Aliivibrio fischeri (strain ATCC 700601 / ES114) (Vibrio fischeri)

Class: Purine metabolism

Sub-pathway: AMP from IMP
Step 1 of 2: Adenylosuccinate synthetase, gene purA (VF_2318), UniProt Q5E2D3, EC 6.3.4.4
  IMP + L-aspartate + GTP = N(6)-(1,2-dicarboxyethyl)-AMP + GDP + phosphate + 2 H(+) [RHEA:15753]
  Cofactors: Mg(2+)
  Location: Cytoplasm
  Function: Plays an important role in the de novo pathway of purine nucleotide biosynthesis. Catalyzes the first committed step in the biosynthesis of AMP from IMP.
  Evidence for the pathway: by sequence model
